Reaction: alpha-D-mannosyl-3-phosphoglycerate phosphohydrolase
KEGG reaction R05790

Equation:
2-(alpha-D-Mannosyl)-3-phosphoglycerate + H2O <=> 2-O-(alpha-D-Mannosyl)-D-glycerate + Orthophosphate

Compounds:
- H2O (C00001, H2O)
- Orthophosphate (C00009, H3PO4)
- 2-(alpha-D-Mannosyl)-3-phosphoglycerate (C11516, C9H17O12P)
- 2-O-(alpha-D-Mannosyl)-D-glycerate (C11544, C9H16O9)

Substrate-product pairs:
- 2-(alpha-D-Mannosyl)-3-phosphoglycerate / 2-O-(alpha-D-Mannosyl)-D-glycerate (RC00017)

Pathways:
- Fructose and mannose metabolism (map00051)
- Metabolic pathways (map01100)

Enzymes:
- mannosyl-3-phosphoglycerate phosphatase (EC 3.1.3.70)

Orthologs:
- mannosyl-3-phosphoglycerate phosphatase (K07026): E. coli yedP

Cross-references:
- RHEA: 19312
